MNXR122048: RXN-7813.c

Reaction: 4-prenylphlorisobutanophenone + dimethylallyl diphosphate = diphosphate + deoxycohumulone
Mass and charge balanced.
Compounds:
- 4-prenylphlorisobutanophenone (MNXM10237; chebi:134342), C15H20O4, charge 0, SMILES CC(C)=CCC1=C(O)C(C(=O)C(C)C)=C(O)C=C1O
- dimethylallyl diphosphate (MNXM132; chebi:57623), C5H9O7P2, charge -3, SMILES CC(C)=CCOP(=O)([O-])OP(=O)([O-])[O-]
- diphosphate (MNXM11; chebi:33019), HO7P2, charge -3, SMILES [H]OP(=O)([O-])OP(=O)([O-])[O-]
- deoxycohumulone (MNXM8552; chebi:134353), C20H28O4, charge 0, SMILES CC(C)=CCC1=C(O)C(CC=C(C)C)=C(O)C(C(=O)C(C)C)=C1O
EC numbers: 2.5.1.-; 2.5.1.137 (2-acyl-4-prenylphloroglucinol 6-prenyltransferase)

The same reaction in each source database:
- MetaCyc RXN-7813: prenyl diphosphate + 4-prenylphlorisobutyrophenone => diphosphate + deoxycohumulone
- Rhea 51776: 4-prenylphlorisobutanophenone + dimethylallyl diphosphate = deoxycohumulone + diphosphate
- ModelSEED rxn24460 (RXN-7813.c): DMAPP + 4-prenylphlorisobutyrophenone = PPi + H+ + deoxycohumulone
